uracil phosphoribosyltransferase
Rhea reaction RHEA:13017 (part 1 of 3)

Enzyme classification: EC 2.4.2.9, uracil phosphoribosyltransferase
Equation: UMP + diphosphate = 5-phospho-alpha-D-ribose 1-diphosphate + uracil
Left side:
- UMP [uridine 5'-monophosphate(2−)]: CHEBI:57865; formula C9H11N2O9P, charge -2; SMILES O=c1ccn([C@@H]2O[C@H](COP(=O)([O-])[O-])[C@@H](O)[C@H]2O)c(=O)[nH]1
- diphosphate [diphosphate(3−)]: CHEBI:33019; formula HO7P2, charge -3; SMILES O=P([O-])([O-])OP(=O)([O-])O
Right side:
- 5-phospho-alpha-D-ribose 1-diphosphate [5-O-phosphonato-α-D-ribofuranosyl diphosphate(5−)]: CHEBI:58017; formula C5H8O14P3, charge -5; SMILES O=P([O-])([O-])OC[C@H]1O[C@H](OP(=O)([O-])OP(=O)([O-])[O-])[C@H](O)[C@@H]1O
- uracil: CHEBI:17568; formula C4H4N2O2, charge 0; SMILES O=c1cc[nH]c(=O)[nH]1
Reaction SMILES (left to right): O=C1C=CN([C@@H]2O[C@H](COP(=O)([O-])[O-])[C@@H](O)[C@H]2O)C(=O)N1.O=P([O-])([O-])OP(=O)([O-])O>>O=P([O-])([O-])OC[C@H]1O[C@H](OP(=O)([O-])OP(=O)([O-])[O-])[C@H](O)[C@@H]1O.O=C1C=CNC(=O)N1
Status: approved, chemically balanced.
Gene Ontology function: GO:0004845 uracil phosphoribosyltransferase activity
Cross-references: EcoCyc URACIL-PRIBOSYLTRANS-RXN; MetaCyc URACIL-PRIBOSYLTRANS-RXN; KEGG R00966

Enzymes curated in Swiss-Prot (704 proteins, 549 organisms):
- Arabidopsis thaliana (Mouse-ear cress): UKL4, Uridine kinase-like protein 4 (O65583); UKL3, Uridine kinase-like protein 3 (Q8VYB2); UKL5, Uridine kinase-like protein 5 (Q9LTY6); UPP, Uracil phosphoribosyltransferase, chloroplastic (Q9M336; physiological direction right-to-left; experimental; PMID:19563437)
- Bacillus caldolyticus: pyrR, Bifunctional protein PyrR (P41007); upp, Uracil phosphoribosyltransferase (P70881; experimental; PMID:12037295)
- Bacillus subtilis (strain 168): upp, Uracil phosphoribosyltransferase (P39149; by sequence model); pyrR, Bifunctional protein PyrR (P39765; experimental; PMID:7798145)
- Caenorhabditis elegans: R12E2.11, Orotate phosphoribosyltransferase (O61790; experimental; PMID:19645718)
- Enterococcus faecalis (strain ATCC 47077 / OG1RF): pyrR, Bifunctional protein pyrR (F2MMP6; experimental; PMID:9973361)
- Escherichia coli (strain K12): upp, Uracil phosphoribosyltransferase (P0A8F0; experimental; PMID:8856065)
- Saccharolobus solfataricus (strain ATCC 35092 / DSM 1617 / JCM 11322 / P2) (Sulfolobus solfataricus): upp, Uracil phosphoribosyltransferase (Q980Q4; experimental; PMID:15752360)
- Saccharomyces cerevisiae (strain ATCC 204508 / S288c) (Baker's yeast): FUR1, Uracil phosphoribosyltransferase (P18562; physiological direction right-to-left; experimental; PMID:1913872, PMID:2189783)
- Toxoplasma gondii: uprt, Uracil phosphoribosyltransferase (Q26998; experimental; PMID:11773618, PMID:9247925)
- Acetivibrio thermocellus (strain ATCC 27405 / DSM 1237 / JCM 9322 / NBRC 103400 / NCIMB 10682 / NRRL B-4536 / VPI 7372) (Clostridium thermocellum): pyrR, Bifunctional protein PyrR (A3DE09; by sequence model); upp, Uracil phosphoribosyltransferase (A3DIL9; by sequence model)
- Acholeplasma laidlawii (strain PG-8A): upp, Uracil phosphoribosyltransferase (A9NEQ2; by sequence model)
- Acidovorax ebreus (strain TPSY) (Diaphorobacter sp. (strain TPSY)): upp, Uracil phosphoribosyltransferase (B9MJ16; by sequence model)
- Acidovorax sp. (strain JS42): upp, Uracil phosphoribosyltransferase (A1W748; by sequence model)
- Acinetobacter baumannii (strain AB0057): upp, Uracil phosphoribosyltransferase (B7I752; by sequence model)
- Acinetobacter baumannii (strain AB307-0294): upp, Uracil phosphoribosyltransferase (B7GZA8; by sequence model)
- Acinetobacter baumannii (strain ACICU): upp, Uracil phosphoribosyltransferase (B2HU54; by sequence model)
- Acinetobacter baumannii (strain ATCC 17978 / DSM 105126 / CIP 53.77 / LMG 1025 / NCDC KC755 / 5377): upp, Uracil phosphoribosyltransferase (A3M2R1; by sequence model)
- Acinetobacter baumannii (strain AYE): upp, Uracil phosphoribosyltransferase (B0V8B1; by sequence model)
- Acinetobacter baumannii (strain SDF): upp, Uracil phosphoribosyltransferase (B0VU43; by sequence model)
- Acinetobacter baylyi (strain ATCC 33305 / BD413 / ADP1): upp, Uracil phosphoribosyltransferase (Q6FE58; by sequence model)
- Actinobacillus pleuropneumoniae serotype 3 (strain JL03): upp, Uracil phosphoribosyltransferase (B0BTQ3; by sequence model); pyrR, Bifunctional protein PyrR (B0BTQ6; by sequence model)
- Actinobacillus pleuropneumoniae serotype 5b (strain L20): upp, Uracil phosphoribosyltransferase (A3MZB6; by sequence model); pyrR, Bifunctional protein PyrR (A3MZB9; by sequence model)
- Actinobacillus pleuropneumoniae serotype 7 (strain AP76): upp, Uracil phosphoribosyltransferase (B3H0R2; by sequence model); pyrR, Bifunctional protein PyrR (B3H0R5; by sequence model)
- Actinobacillus succinogenes (strain ATCC 55618 / DSM 22257 / CCUG 43843 / 130Z): pyrR, Bifunctional protein PyrR (A6VMA6; by sequence model); upp, Uracil phosphoribosyltransferase (A6VQ76; by sequence model)
- Aeromonas hydrophila subsp. hydrophila (strain ATCC 7966 / DSM 30187 / BCRC 13018 / CCUG 14551 / JCM 1027 / KCTC 2358 / NCIMB 9240 / NCTC 8049): upp, Uracil phosphoribosyltransferase (A0KM23; by sequence model)
- Aeromonas salmonicida (strain A449): upp, Uracil phosphoribosyltransferase (A4SL29; by sequence model)
- Aeropyrum pernix (strain ATCC 700893 / DSM 11879 / JCM 9820 / NBRC 100138 / K1): upp, Uracil phosphoribosyltransferase (Q9YEN3; by sequence model)
- Agathobacter rectalis (strain ATCC 33656 / DSM 3377 / JCM 17463 / KCTC 5835 / VPI 0990) (Eubacterium rectale): upp, Uracil phosphoribosyltransferase (C4Z9S1; by sequence model)
- Agrobacterium fabrum (strain C58 / ATCC 33970) (Agrobacterium tumefaciens (strain C58)): upp, Uracil phosphoribosyltransferase (Q8UJ06; by sequence model)
- Akkermansia muciniphila (strain ATCC BAA-835 / DSM 22959 / JCM 33894 / BCRC 81048 / CCUG 64013 / CIP 107961 / Muc): pyrR, Bifunctional protein PyrR (B2ULR4; by sequence model)
- Aliivibrio fischeri (strain MJ11) (Vibrio fischeri): upp, Uracil phosphoribosyltransferase (B5FGY4; by sequence model)
- Aliivibrio salmonicida (strain LFI1238) (Vibrio salmonicida (strain LFI1238)): upp, Uracil phosphoribosyltransferase (B6EJU2; by sequence model)
- Alkaliphilus metalliredigens (strain QYMF): upp, Uracil phosphoribosyltransferase (A6TK51; by sequence model); pyrR, Bifunctional protein PyrR (A6TRX7; by sequence model)
- Alkaliphilus oremlandii (strain OhILAs) (Clostridium oremlandii (strain OhILAs)): pyrR, Bifunctional protein PyrR (A8MH75; by sequence model); upp, Uracil phosphoribosyltransferase (A8MJX1; by sequence model)
- Anoxybacillus flavithermus (strain DSM 21510 / WK1): upp, Uracil phosphoribosyltransferase (B7GMG3; by sequence model)
- Aquifex aeolicus (strain VF5): upp, Uracil phosphoribosyltransferase (O67914; by sequence model)
- Arthrobacter sp. (strain FB24): upp, Uracil phosphoribosyltransferase (A0JSM6; by sequence model)
- Azotobacter vinelandii (strain DJ / ATCC BAA-1303): upp, Uracil phosphoribosyltransferase (C1DEU0; by sequence model)
- Bacillus anthracis: upp, Uracil phosphoribosyltransferase (Q81JY5; by sequence model); pyrR, Bifunctional protein PyrR (Q81WE7; by sequence model)
- Bacillus anthracis (strain A0248): upp, Uracil phosphoribosyltransferase (C3P1G4; by sequence model); pyrR, Bifunctional protein PyrR (C3P661; by sequence model)
- Bacillus anthracis (strain CDC 684 / NRRL 3495): pyrR, Bifunctional protein PyrR (C3L735; by sequence model); upp, Uracil phosphoribosyltransferase (C3LFI9; by sequence model)
- Bacillus cereus (strain 03BB102): pyrR, Bifunctional protein PyrR (C1EPQ5; by sequence model); upp, Uracil phosphoribosyltransferase (C1F0N8; by sequence model)
- Bacillus cereus (strain AH187): pyrR, Bifunctional protein PyrR (B7HLM5; by sequence model); upp, Uracil phosphoribosyltransferase (B7HY75; by sequence model)
- Bacillus cereus (strain AH820): upp, Uracil phosphoribosyltransferase (B7JGP0; by sequence model); pyrR, Bifunctional protein PyrR (B7JJX8; by sequence model)
- Bacillus cereus (strain ATCC 10987 / NRS 248): upp, Uracil phosphoribosyltransferase (Q72XD8; by sequence model); pyrR, Bifunctional protein PyrR (Q732H8; by sequence model)
- Bacillus cereus (strain ATCC 14579 / DSM 31 / CCUG 7414 / JCM 2152 / NBRC 15305 / NCIMB 9373 / NCTC 2599 / NRRL B-3711): upp, Uracil phosphoribosyltransferase (Q814V3; by sequence model); pyrR, Bifunctional protein PyrR (Q819R8; by sequence model)
- Bacillus cereus (strain B4264): pyrR, Bifunctional protein PyrR (B7H6M7; by sequence model); upp, Uracil phosphoribosyltransferase (B7HFL2; by sequence model)
- Bacillus cereus (strain G9842): upp, Uracil phosphoribosyltransferase (B7IQW8; by sequence model); pyrR, Bifunctional protein PyrR (B7IUQ1; by sequence model)
- Bacillus cereus (strain Q1): upp, Uracil phosphoribosyltransferase (B9IRU7; by sequence model); pyrR, Bifunctional protein PyrR (B9IVW8; by sequence model)
- Bacillus cereus (strain ZK / E33L): upp, Uracil phosphoribosyltransferase (Q630T4; by sequence model); pyrR, Bifunctional protein PyrR (Q636D5; by sequence model)
- Bacillus cytotoxicus (strain DSM 22905 / CIP 110041 / 391-98 / NVH 391-98): pyrR, Bifunctional protein PyrR (A7GRL6; by sequence model); upp, Uracil phosphoribosyltransferase (A7GV65; by sequence model)
- Bacillus licheniformis (strain ATCC 14580 / DSM 13 / JCM 2505 / CCUG 7422 / NBRC 12200 / NCIMB 9375 / NCTC 10341 / NRRL NRS-1264 / Gibson 46): upp, Uracil phosphoribosyltransferase (Q65DW6; by sequence model)
- Bacillus mycoides (strain KBAB4) (Bacillus weihenstephanensis): upp, Uracil phosphoribosyltransferase (A9VSB3; by sequence model); pyrR, Bifunctional protein PyrR (A9VTD1; by sequence model)
- Bacillus pumilus (strain SAFR-032): pyrR, Bifunctional protein PyrR (A8FD12; by sequence model); upp, Uracil phosphoribosyltransferase (A8FIC0; by sequence model)
- Bacillus thuringiensis (strain Al Hakam): pyrR, Bifunctional protein PyrR (A0RHR3; by sequence model); upp, Uracil phosphoribosyltransferase (A0RLA2; by sequence model)
- Bacillus thuringiensis subsp. konkukian (strain 97-27): upp, Uracil phosphoribosyltransferase (Q6HAX0; by sequence model); pyrR, Bifunctional protein PyrR (Q6HES3; by sequence model)
- Bacillus velezensis (strain DSM 23117 / BGSC 10A6 / LMG 26770 / FZB42) (Bacillus amyloliquefaciens subsp. plantarum): pyrR, Bifunctional protein PyrR (A7Z4G7; by sequence model); upp, Uracil phosphoribosyltransferase (A7Z9Q8; by sequence model)
- Beutenbergia cavernae (strain ATCC BAA-8 / DSM 12333 / CCUG 43141 / JCM 11478 / NBRC 16432 / NCIMB 13614 / HKI 0122): upp, Uracil phosphoribosyltransferase (C5BXA3; by sequence model)
- Bifidobacterium adolescentis (strain ATCC 15703 / DSM 20083 / NCTC 11814 / E194a): upp, Uracil phosphoribosyltransferase (A0ZZM2; by sequence model)
- Bifidobacterium animalis subsp. lactis (strain AD011): upp, Uracil phosphoribosyltransferase (B8DVI9; by sequence model)
- Bifidobacterium longum (strain DJO10A): upp, Uracil phosphoribosyltransferase (B3DPH5; by sequence model)
- Bifidobacterium longum subsp. infantis (strain ATCC 15697 / DSM 20088 / JCM 1222 / NCTC 11817 / S12): upp, Uracil phosphoribosyltransferase (B7GNR5; by sequence model)
- Blochmanniella floridana: upp, Uracil phosphoribosyltransferase (Q7VRS9; by sequence model)
- Blochmanniella pennsylvanica (strain BPEN): upp, Uracil phosphoribosyltransferase (Q492F3; by sequence model)
- Bordetella avium (strain 197N): upp, Uracil phosphoribosyltransferase (Q2KWB3; by sequence model)
- Bordetella bronchiseptica (strain ATCC BAA-588 / NCTC 13252 / RB50) (Alcaligenes bronchisepticus): upp, Uracil phosphoribosyltransferase (Q7WMM5; by sequence model)
- Bordetella parapertussis (strain 12822 / ATCC BAA-587 / NCTC 13253): upp, Uracil phosphoribosyltransferase (Q7WB58; by sequence model)
- Bordetella pertussis (strain Tohama I / ATCC BAA-589 / NCTC 13251): upp, Uracil phosphoribosyltransferase (Q7VZ79; by sequence model)
- Bordetella petrii (strain ATCC BAA-461 / DSM 12804 / CCUG 43448 / CIP 107267 / Se-1111R): upp, Uracil phosphoribosyltransferase (A9HZV9; by sequence model)
- Bradyrhizobium diazoefficiens (strain JCM 10833 / BCRC 13528 / IAM 13628 / NBRC 14792 / USDA 110): upp, Uracil phosphoribosyltransferase (Q89E48; by sequence model)
- Brevibacillus brevis (strain 47 / JCM 6285 / NBRC 100599): upp, Uracil phosphoribosyltransferase (C0Z818; by sequence model); pyrR, Bifunctional protein PyrR (C0ZG45; by sequence model)
- Brucella abortus (strain S19): upp, Uracil phosphoribosyltransferase (B2SC51; by sequence model)
- Brucella abortus biovar 1 (strain 9-941): upp, Uracil phosphoribosyltransferase (Q576P9; by sequence model)
- Brucella anthropi (strain ATCC 49188 / DSM 6882 / CCUG 24695 / JCM 21032 / LMG 3331 / NBRC 15819 / NCTC 12168 / Alc 37) (Ochrobactrum anthropi): upp, Uracil phosphoribosyltransferase (A6WYH9; by sequence model)
- Brucella canis (strain ATCC 23365 / NCTC 10854 / RM-666): upp, Uracil phosphoribosyltransferase (A9MCZ3; by sequence model)
- Brucella melitensis biotype 1 (strain ATCC 23456 / CCUG 17765 / NCTC 10094 / 16M): upp, Uracil phosphoribosyltransferase (Q8YDE5; by sequence model)
- Brucella melitensis biotype 2 (strain ATCC 23457): upp, Uracil phosphoribosyltransferase (C0RMK4; by sequence model)
- Brucella ovis (strain ATCC 25840 / 63/290 / NCTC 10512): upp, Uracil phosphoribosyltransferase (A5VVW9; by sequence model)
- Brucella suis (strain ATCC 23445 / NCTC 10510): upp, Uracil phosphoribosyltransferase (A9WW75; by sequence model)
- Brucella suis biovar 1 (strain 1330): upp, Uracil phosphoribosyltransferase (Q8FUZ2; by sequence model)
- Burkholderia ambifaria (strain ATCC BAA-244 / DSM 16087 / CCUG 44356 / LMG 19182 / AMMD) (Burkholderia cepacia (strain AMMD)): upp, Uracil phosphoribosyltransferase (Q0BD86; by sequence model)
- Burkholderia ambifaria (strain MC40-6): upp, Uracil phosphoribosyltransferase (B1YU48; by sequence model)
- Burkholderia cenocepacia (strain ATCC BAA-245 / DSM 16553 / LMG 16656 / NCTC 13227 / J2315 / CF5610) (Burkholderia cepacia (strain J2315)): upp, Uracil phosphoribosyltransferase (B4E5R5; by sequence model)
- Burkholderia lata (strain ATCC 17760 / DSM 23089 / LMG 22485 / NCIMB 9086 / R18194 / 383): upp, Uracil phosphoribosyltransferase (Q39EA2; by sequence model)
- Burkholderia mallei (strain ATCC 23344): upp, Uracil phosphoribosyltransferase (Q62IJ1; by sequence model)
- Burkholderia mallei (strain NCTC 10229): upp, Uracil phosphoribosyltransferase (A2S4B1; by sequence model)
- Burkholderia mallei (strain NCTC 10247): upp, Uracil phosphoribosyltransferase (A3MI49; by sequence model)
- Burkholderia mallei (strain SAVP1): upp, Uracil phosphoribosyltransferase (A1V2G4; by sequence model)
- Burkholderia multivorans (strain ATCC 17616 / 249): upp, Uracil phosphoribosyltransferase (A9AJK1; by sequence model)
- Burkholderia orbicola (strain MC0-3): upp, Uracil phosphoribosyltransferase (B1JW40; by sequence model)
- Burkholderia pseudomallei (strain 1106a): upp, Uracil phosphoribosyltransferase (A3NT50; by sequence model)
- Burkholderia pseudomallei (strain 1710b): upp, Uracil phosphoribosyltransferase (Q3JUF6; by sequence model)
- Burkholderia pseudomallei (strain 668): upp, Uracil phosphoribosyltransferase (A3N7G1; by sequence model)
- Burkholderia pseudomallei (strain K96243): upp, Uracil phosphoribosyltransferase (Q63VS8; by sequence model)
- Burkholderia thailandensis (strain ATCC 700388 / DSM 13276 / CCUG 48851 / CIP 106301 / E264): upp, Uracil phosphoribosyltransferase (Q2SZS9; by sequence model)
- Burkholderia vietnamiensis (strain G4 / LMG 22486) (Burkholderia cepacia (strain R1808)): upp, Uracil phosphoribosyltransferase (A4JGH4; by sequence model)
- Caldanaerobacter subterraneus subsp. tengcongensis (strain DSM 15242 / JCM 11007 / NBRC 100824 / MB4) (Thermoanaerobacter tengcongensis): pyrR, Bifunctional protein PyrR (Q8R9R3; by sequence model); upp, Uracil phosphoribosyltransferase (Q8RD94; by sequence model)
- Caldicellulosiruptor bescii (strain ATCC BAA-1888 / DSM 6725 / KCTC 15123 / Z-1320) (Anaerocellum thermophilum): pyrR, Bifunctional protein PyrR (B9MS19; by sequence model)
- Caldicellulosiruptor saccharolyticus (strain ATCC 43494 / DSM 8903 / Tp8T 6331): pyrR, Bifunctional protein PyrR (A4XKS9; by sequence model)
- Campylobacter concisus (strain 13826): upp, Uracil phosphoribosyltransferase (A7ZFB7; by sequence model)
- Campylobacter curvus (strain 525.92): upp, Uracil phosphoribosyltransferase (A7H0F9; by sequence model)
- Campylobacter fetus subsp. fetus (strain 82-40): upp, Uracil phosphoribosyltransferase (A0RR59; by sequence model)
- Campylobacter jejuni (strain RM1221): upp, Uracil phosphoribosyltransferase (Q5HTC1; by sequence model)
- Campylobacter jejuni subsp. jejuni serotype O:2 (strain ATCC 700819 / NCTC 11168): upp, Uracil phosphoribosyltransferase (Q9PN13; by sequence model)
- Campylobacter jejuni subsp. jejuni serotype O:23/36 (strain 81-176): upp, Uracil phosphoribosyltransferase (A1W0S0; by sequence model)
- Campylobacter jejuni subsp. jejuni serotype O:6 (strain 81116 / NCTC 11828): upp, Uracil phosphoribosyltransferase (A8FMZ1; by sequence model)
- Caulobacter sp. (strain K31): upp, Uracil phosphoribosyltransferase (B0T2R0; by sequence model)
- Caulobacter vibrioides (strain ATCC 19089 / CIP 103742 / CB 15) (Caulobacter crescentus): upp, Uracil phosphoribosyltransferase (Q9A627; by sequence model)
- Caulobacter vibrioides (strain NA1000 / CB15N) (Caulobacter crescentus): upp, Uracil phosphoribosyltransferase (B8GYP3; by sequence model)
- Chlamydia muridarum (strain MoPn / Nigg): upp, Uracil phosphoribosyltransferase (Q9PJJ6)
- Chloroflexus aggregans (strain MD-66 / DSM 9485): pyrR, Bifunctional protein PyrR (B8G8T1; by sequence model)
- Chloroflexus aurantiacus (strain ATCC 29364 / DSM 637 / Y-400-fl): pyrR, Bifunctional protein PyrR (B9LFU4; by sequence model)
- Chloroflexus aurantiacus (strain ATCC 29366 / DSM 635 / J-10-fl): pyrR, Bifunctional protein PyrR (A9WDU6; by sequence model)
- Chromobacterium violaceum (strain ATCC 12472 / DSM 30191 / JCM 1249 / CCUG 213 / NBRC 12614 / NCIMB 9131 / NCTC 9757 / MK): upp, Uracil phosphoribosyltransferase (Q7NS06; by sequence model)
- Chromohalobacter israelensis (strain ATCC BAA-138 / DSM 3043 / CIP 106854 / NCIMB 13768 / 1H11) (Chromohalobacter salexigens): upp, Uracil phosphoribosyltransferase (Q1QVR2; by sequence model)
- Citrifermentans bemidjiense (strain ATCC BAA-1014 / DSM 16622 / JCM 12645 / Bem) (Geobacter bemidjiensis): pyrR, Bifunctional protein PyrR (B5EB48; by sequence model); upp, Uracil phosphoribosyltransferase (B5EBM3; by sequence model)
- Citrobacter koseri (strain ATCC BAA-895 / CDC 4225-83 / SGSC4696): upp, Uracil phosphoribosyltransferase (A8AD93; by sequence model)
- Clavibacter michiganensis subsp. michiganensis (strain NCPPB 382): upp, Uracil phosphoribosyltransferase (A5CNC6; by sequence model)
- Clostridioides difficile (strain 630) (Peptoclostridium difficile): upp, Uracil phosphoribosyltransferase (Q180X8; by sequence model); pyrR, Bifunctional protein PyrR (Q182T5; by sequence model)
- Clostridium acetobutylicum (strain ATCC 824 / DSM 792 / JCM 1419 / IAM 19013 / LMG 5710 / NBRC 13948 / NRRL B-527 / VKM B-1787 / 2291 / W): upp, Uracil phosphoribosyltransferase (Q97F73; by sequence model); pyrR, Bifunctional protein PyrR (Q97HA0; by sequence model)
- Clostridium beijerinckii (strain ATCC 51743 / NCIMB 8052) (Clostridium acetobutylicum): upp, Uracil phosphoribosyltransferase (A6LQG6; by sequence model); pyrR, Bifunctional protein PyrR (A6LTU0; by sequence model)
- Clostridium botulinum (strain 657 / Type Ba4): upp, Uracil phosphoribosyltransferase (C3KYI1; by sequence model)
- Clostridium botulinum (strain ATCC 19397 / Type A): upp, Uracil phosphoribosyltransferase (A7FQG8; by sequence model)
- Clostridium botulinum (strain Alaska E43 / Type E3): upp, Uracil phosphoribosyltransferase (B2UZI9; by sequence model); pyrR, Bifunctional protein PyrR (B2V4U3; by sequence model)
- Clostridium botulinum (strain Eklund 17B / Type B): upp, Uracil phosphoribosyltransferase (B2TJY9; by sequence model); pyrR, Bifunctional protein PyrR (B2TS13; by sequence model)
- Clostridium botulinum (strain Hall / ATCC 3502 / NCTC 13319 / Type A): upp, Uracil phosphoribosyltransferase (A5HY41; by sequence model)
- Clostridium botulinum (strain Kyoto / Type A2): upp, Uracil phosphoribosyltransferase (C1FQA3; by sequence model)
- Clostridium botulinum (strain Langeland / NCTC 10281 / Type F): upp, Uracil phosphoribosyltransferase (A7G9P8; by sequence model)
- Clostridium botulinum (strain Loch Maree / Type A3): upp, Uracil phosphoribosyltransferase (B1KSR7; by sequence model)
- Clostridium botulinum (strain Okra / Type B1): upp, Uracil phosphoribosyltransferase (B1IE69; by sequence model)
- Clostridium kluyveri (strain ATCC 8527 / DSM 555 / NBRC 12016 / NCIMB 10680 / K1): upp, Uracil phosphoribosyltransferase (A5N3J1; by sequence model); pyrR, Bifunctional protein PyrR (A5N7G2; by sequence model)
- Clostridium kluyveri (strain NBRC 12016): upp, Uracil phosphoribosyltransferase (B9DX75; by sequence model)
- Clostridium novyi (strain NT): pyrR, Bifunctional protein PyrR (A0Q074; by sequence model); upp, Uracil phosphoribosyltransferase (A0Q306; by sequence model)
- Clostridium perfringens (strain 13 / Type A): upp, Uracil phosphoribosyltransferase (Q8XIC4; by sequence model); pyrR, Bifunctional protein PyrR (Q8XJB2; by sequence model)
- Clostridium perfringens (strain ATCC 13124 / DSM 756 / JCM 1290 / NCIMB 6125 / NCTC 8237 / Type A): upp, Uracil phosphoribosyltransferase (Q0TNB4; by sequence model); pyrR, Bifunctional protein PyrR (Q0TPA8; by sequence model)
- Clostridium perfringens (strain SM101 / Type A): upp, Uracil phosphoribosyltransferase (Q0SQY5; by sequence model); pyrR, Bifunctional protein PyrR (Q0SRX5; by sequence model)
- Clostridium tetani (strain Massachusetts / E88): upp, Uracil phosphoribosyltransferase (Q898X9; by sequence model)
- Colwellia psychrerythraea (strain 34H / ATCC BAA-681) (Vibrio psychroerythus): upp, Uracil phosphoribosyltransferase (Q47W53; by sequence model)
- Corynebacterium aurimucosum (strain ATCC 700975 / DSM 44827 / CIP 107346 / CN-1) (Corynebacterium nigricans): upp, Uracil phosphoribosyltransferase (C3PLD0; by sequence model)
- Corynebacterium diphtheriae (strain ATCC 700971 / NCTC 13129 / Biotype gravis): pyrR, Bifunctional protein PyrR (Q6NH12; by sequence model); upp, Uracil phosphoribosyltransferase (Q6NIX4; by sequence model)
- Corynebacterium efficiens (strain DSM 44549 / YS-314 / AJ 12310 / JCM 11189 / NBRC 100395): upp, Uracil phosphoribosyltransferase (Q8FRQ5; by sequence model); pyrR, Bifunctional protein PyrR (Q8FT38; by sequence model)
- Corynebacterium glutamicum (strain ATCC 13032 / DSM 20300 / JCM 1318 / BCRC 11384 / CCUG 27702 / LMG 3730 / NBRC 12168 / NCIMB 10025 / NRRL B-2784 / 534): upp, Uracil phosphoribosyltransferase (P58998; by sequence model); pyrR, Bifunctional protein PyrR (P59011; by sequence model)
- Corynebacterium glutamicum (strain R): upp, Uracil phosphoribosyltransferase (A4QC29; by sequence model); pyrR, Bifunctional protein PyrR (A4QEI8; by sequence model)
- Corynebacterium jeikeium (strain K411): upp, Uracil phosphoribosyltransferase (Q4JTK4; by sequence model)
- Corynebacterium kroppenstedtii (strain DSM 44385 / JCM 11950 / CIP 105744 / CCUG 35717): upp, Uracil phosphoribosyltransferase (C4LKC1; by sequence model)
- Corynebacterium urealyticum (strain ATCC 43042 / DSM 7109): upp, Uracil phosphoribosyltransferase (B1VF60; by sequence model)
- Cutibacterium acnes (strain DSM 16379 / KPA171202) (Propionibacterium acnes): upp, Uracil phosphoribosyltransferase (Q6A5S3; by sequence model)
- Dehalococcoides mccartyi (strain ATCC BAA-2100 / JCM 16839 / KCTC 5957 / BAV1): pyrR, Bifunctional protein PyrR (A5FQE0; by sequence model)
- Dehalococcoides mccartyi (strain ATCC BAA-2266 / KCTC 15142 / 195) (Dehalococcoides ethenogenes (strain 195)): pyrR, Bifunctional protein PyrR (Q3Z788; by sequence model)
- Dehalococcoides mccartyi (strain CBDB1): pyrR, Bifunctional protein PyrR (Q3ZY75; by sequence model)
- Deinococcus deserti (strain DSM 17065 / CIP 109153 / LMG 22923 / VCD115): pyrR, Bifunctional protein PyrR (C1CX80; by sequence model)
- Deinococcus radiodurans (strain ATCC 13939 / DSM 20539 / JCM 16871 / CCUG 27074 / LMG 4051 / NBRC 15346 / NCIMB 9279 / VKM B-1422 / R1): upp, Uracil phosphoribosyltransferase (Q9RU32; by sequence model); pyrR, Bifunctional protein PyrR (Q9RVB9; by sequence model)
- Delftia acidovorans (strain DSM 14801 / SPH-1): upp, Uracil phosphoribosyltransferase (A9BWD4; by sequence model)
- Desulfitobacterium hafniense (strain DSM 10664 / DCB-2): upp, Uracil phosphoribosyltransferase (B8FZ68; by sequence model)
- Desulfitobacterium hafniense (strain Y51): upp, Uracil phosphoribosyltransferase (Q24MM7; by sequence model)
- Desulforapulum autotrophicum (strain ATCC 43914 / DSM 3382 / VKM B-1955 / HRM2) (Desulfobacterium autotrophicum): upp, Uracil phosphoribosyltransferase (C0QHT9; by sequence model)
- Desulfosudis oleivorans (strain DSM 6200 / JCM 39069 / Hxd3) (Desulfococcus oleovorans): pyrR, Bifunctional protein PyrR (A9A079; by sequence model)
- Desulfotalea psychrophila (strain LSv54 / DSM 12343): upp, Uracil phosphoribosyltransferase (Q6AQH2; by sequence model)
- Desulfovibrio desulfuricans (strain ATCC 27774 / DSM 6949 / MB): upp, Uracil phosphoribosyltransferase (B8IZH6; by sequence model)
- Dictyoglomus thermophilum (strain ATCC 35947 / DSM 3960 / H-6-12): upp, Uracil phosphoribosyltransferase (B5YDB8; by sequence model)
- Dictyoglomus turgidum (strain DSM 6724 / Z-1310): upp, Uracil phosphoribosyltransferase (B8E009; by sequence model)
- Dictyostelium discoideum (Social amoeba): uprt, Uracil phosphoribosyltransferase (Q55GQ6)
- Ectopseudomonas mendocina (strain ymp) (Pseudomonas mendocina): upp, Uracil phosphoribosyltransferase (A4XQU8; by sequence model)
- Edwardsiella ictaluri (strain 93-146): upp, Uracil phosphoribosyltransferase (C5BHQ5; by sequence model)
- Elusimicrobium minutum (strain Pei191): pyrR, Bifunctional protein PyrR (B2KCN3; by sequence model)
- Endomicrobium trichonymphae: pyrR, Bifunctional protein PyrR (B1GYY9; by sequence model)
- Enterobacter sp. (strain 638): upp, Uracil phosphoribosyltransferase (A4WD70; by sequence model)
- Enterococcus faecalis (strain ATCC 700802 / V583): pyrR, Bifunctional protein pyrR (P0DH77); upp, Uracil phosphoribosyltransferase (Q831G0; by sequence model)
- Escherichia coli (strain 55989 / EAEC): upp, Uracil phosphoribosyltransferase (B7LCN8; by sequence model)
- Escherichia coli (strain ATCC 8739 / DSM 1576 / NBRC 3972 / NCIMB 8545 / WDCM 00012 / Crooks): upp, Uracil phosphoribosyltransferase (B1IWG2; by sequence model)
- Escherichia coli (strain K12 / DH10B): upp, Uracil phosphoribosyltransferase (B1XAX3; by sequence model)
- Escherichia coli (strain K12 / MC4100 / BW2952): upp, Uracil phosphoribosyltransferase (C4ZX73; by sequence model)
- Escherichia coli (strain SE11): upp, Uracil phosphoribosyltransferase (B6I570; by sequence model)
- Escherichia coli (strain SMS-3-5 / SECEC): upp, Uracil phosphoribosyltransferase (B1LNE8; by sequence model)
- Escherichia coli O127:H6 (strain E2348/69 / EPEC): upp, Uracil phosphoribosyltransferase (B7UGN6; by sequence model)
- Escherichia coli O139:H28 (strain E24377A / ETEC): upp, Uracil phosphoribosyltransferase (A7ZPU1; by sequence model)
- Escherichia coli O157:H7: upp, Uracil phosphoribosyltransferase (P0A8F2; by sequence model)
- Escherichia coli O157:H7 (strain EC4115 / EHEC): upp, Uracil phosphoribosyltransferase (B5Z035; by sequence model)
- Escherichia coli O17:K52:H18 (strain UMN026 / ExPEC): upp, Uracil phosphoribosyltransferase (B7N680; by sequence model)
- Escherichia coli O1:K1 / APEC: upp, Uracil phosphoribosyltransferase (A1ADZ1; by sequence model)
- Escherichia coli O45:K1 (strain S88 / ExPEC): upp, Uracil phosphoribosyltransferase (B7MHX9; by sequence model)
- Escherichia coli O6:H1 (strain CFT073 / ATCC 700928 / UPEC): upp, Uracil phosphoribosyltransferase (P0A8F1; by sequence model)
- Escherichia coli O6:K15:H31 (strain 536 / UPEC): upp, Uracil phosphoribosyltransferase (Q0TEZ0; by sequence model)
- Escherichia coli O7:K1 (strain IAI39 / ExPEC): upp, Uracil phosphoribosyltransferase (B7NQN7; by sequence model)
